ADAMTSL4 (ADAMTS-like 4)
Signalling relations curated in SPIKE. Organism: Homo sapiens.

Interacts with: COL8A1 (Y2H) [PMID 19060904]; CTSB [PMID 16364318]; SPRY2 (IP) [PMID 16189514]; TUBGCP4 (Y2H) [PMID 19060904]; DLK2 (IP) [PMID 16189514]; KRTAP4-12 (IP) [PMID 16189514, 16713569]; CATSPER1 (IP) [PMID 16189514]; FHL3 (IP) [PMID 16189514]; DNPEP (IP) [PMID 16189514]; STK16 (IP) [PMID 16189514]; AQP1 (Y2H) [PMID 19060904]; NTN4 (IP) [PMID 16189514]; SORBS3 (Y2H) [PMID 16189514]; GLRX3 (IP) [PMID 16189514]; PLSCR1 (IP) [PMID 16189514, 16713569]